HDAC6 (Homo sapiens): relations recorded in Comparative Toxicogenomics Database
Pathway Commons computed the links between genes from records about chemicals. Many just mean that two genes share a chemical or a treatment in the cited papers.

HDAC6 changes the state of AKT1 [PMID 22552774, 34910997]; GSK3B [PMID 22552774]; LEF1 [PMID 22552774]; MAPK1; MAPK3; TCF4 [PMID 22552774]; VIM [PMID 22552774].
HDAC6 controls expression of AR [PMID 19805354]; ESRRA [PMID 34524571]; KRT7 [PMID 22552774]; MYC [PMID 34910997]; PTEN [PMID 34910997]; SRSF2 [PMID 21157427, 21555914]; VIM [PMID 22552774].
HDAC6 has its expression controlled by NOG [PMID 27188386]; TFAP2A [PMID 22552774].
HDAC6 is affected by (20S)-ginsenoside Rh2 [PMID 26482938]; 17beta-estradiol [PMID 30684530]; 2,2',4,4'-Tetrabromodiphenyl ether [PMID 31675489]; 2,4,6-tribromophenol [PMID 31675489]; 2,4-dibromophenyl 2,4,6-tribromophenyl ether [PMID 31675489]; 3,3',5,5'-tetrabromobisphenol A [PMID 31675489]; Aflatoxin B2 alpha [PMID 30157460]; Arsenic [PMID 36861143]; Butylbenzyl phthalate [PMID 22552774]; CGP 52608 [PMID 28238834]; Delta(9)-tetrahydrocannabinol [PMID 32272438]; FR900359 [PMID 37730182]; N-benzyloxycarbonyl-L-leucyl-L-leucyl-L-leucinal [PMID 34524571]; Trapoxin B [PMID 15930892]; acrolein [PMID 32699268]; aflatoxin B1 [PMID 27153756]; alpha-pinene [PMID 32699268]; benzo[a]pyrene [PMID 27901495, 32234424]; bis(2-ethylhexyl) phthalate [PMID 31163220]; bisphenol A [PMID 26546977, 31675489, 33221593, 34910997]; butyric acid [PMID 21555914]; cadmium dichloride [PMID 18261755]; curcumin [PMID 26409325]; decabromodiphenyl ether [PMID 31675489]; dibutyl phthalate [PMID 22552774].
HDAC6 is affected by dorsomorphin [PMID 27188386]; endosulfan [PMID 29054638]; genistein [PMID 30684530]; hydrogen peroxide [PMID 20044591]; ivermectin [PMID 32959892]; mancozeb [PMID 21251949]; maneb [PMID 21251949]; methylarsonous acid [PMID 23891734]; methylmercury chloride [PMID 33454822]; metiram [PMID 21251949]; mono(2-ethylhexyl) phthalate [PMID 34910997]; ozone [PMID 32699268]; phenobarbital [PMID 19159669]; silicon dioxide [PMID 23623845]; sodium arsenite [PMID 22367689, 32844245, 37757915]; sorafenib [PMID 26409325]; sulforaphane [PMID 19805354, 30684530]; trichostatin A [PMID 15930892, 25699604]; tubastatin A [PMID 26775640, 34910997]; valproic acid [PMID 23179753, 26272509, 27188386, 29154799]; volatile organic compound [PMID 32699268]; vorinostat [PMID 15930892, 17988634, 23891734, 25699604].
HDAC6 is in a complex with RORA; SRSF2; TFAP2A.